Mutant p63 in Female Fertility
The Role of Mutant p63 in Female Fertility. Yi Luan, et al. Int J Mol Sci. 2021 Aug;22(16):8968. PMC8396438, F3

TAp63 is integral for DNA damage signaling in oocytes. Chemotherapy or radiotherapy activates the ATM/CHK2 or the ATR/CHK1 pathway. The phosphorylation of TAp63 by priming kinase CHK1/2 recruits a second executioner kinase CK1, which adds additional phosphorylation. This allows the opening of the closed dimeric state to eventually form an active tetrameric conformation. TAp63 acts as a transcriptional activator for downstream apoptotic signaling.

Automatic matches of the figure's words to Homo sapiens gene names (unchecked): ATR, ATM
